A drug

Properties
- Formula: C21H25N
- Exact mass: 291.1987
- Mol weight: 291.43

Efficacy
- Antifungal, Ergosterol biosynthesis inhibitor

Targets
- squalene epoxidase

Pathways of the targets
- Steroid biosynthesis (ko00100)

Metabolism
- Enzyme: CYP2C9, CYP1A2, CYP3A4, CYP2C8, CYP2C19

Interactions
- CYP inhibition: CYP2D6

Class
- Metabolizing enzyme substrate
- DG01892  CYP1A2 substrate
- DG02918  CYP2C8 substrate
- DG01642  CYP2C9 substrate
- DG01639  CYP2C19 substrate
- DG01633  CYP3A/CYP3A4 substrate
- DG02913  CYP3A4 substrate
- Metabolizing enzyme inhibitor
- DG01645  CYP2D6 inhibitor

Name of this drug: Terbinafine (USAN/INN)
KEGG drug D02375
Also called: Lamasil (TN)

Classification
- Anatomical Therapeutic Chemical (ATC) classification > D DERMATOLOGICALS > D01 ANTIFUNGALS FOR DERMATOLOGICAL USE > D01A ANTIFUNGALS FOR TOPICAL USE > D01AE Other antifungals for topical use > D01AE15 Terbinafine
- Anatomical Therapeutic Chemical (ATC) classification > D DERMATOLOGICALS > D01 ANTIFUNGALS FOR DERMATOLOGICAL USE > D01B ANTIFUNGALS FOR SYSTEMIC USE > D01BA Antifungals for systemic use > D01BA02 Terbinafine
- Risk category of Japanese OTC drugs > Designated second-class OTC drugs > Inorganic and organic chemicals > Terbinafine
- Risk category of Japanese OTC drugs > Second-class OTC drugs > Inorganic and organic chemicals > Terbinafine
- Drug groups > Metabolizing enzyme substrate > DG01892  CYP1A2 substrate > DG00375  Terbinafine
- Drug groups > Metabolizing enzyme substrate > DG02918  CYP2C8 substrate > DG00375  Terbinafine
- Drug groups > Metabolizing enzyme substrate > DG01642  CYP2C9 substrate > DG00375  Terbinafine
- Drug groups > Metabolizing enzyme substrate > DG01639  CYP2C19 substrate > DG00375  Terbinafine
- Drug groups > Metabolizing enzyme substrate > DG01633  CYP3A/CYP3A4 substrate > DG02913  CYP3A4 substrate > DG00375  Terbinafine
- Drug groups > Metabolizing enzyme inhibitor > DG01645  CYP2D6 inhibitor > DG00375  Terbinafine
- Antimicrobials > Antifungals > Ergosterol biosynthesis inhibitor > Other ergosterol biosynthesis inhibitor
- Drug metabolizing enzymes and transporters [br08309.html] > Drug metabolizing enzymes

Comment
- Allylamine derivative
- Same as: C08079
- ATC code: D01AE15 D01BA02
- Chemical structure group: DG00375
- Product (DG00375): D02219<JP/US>

Cross-references
- CAS: 91161-71-6
- PubChem: 7849434
- ChEBI: 9448
- LigandBox: D02375
- J-GLOBAL: J126.310B
